P‐ZNPs as an adjuvant for cancer vaccines, enhancing cellular immunity (Created in BioRender
Passivation‐Engineered Zinc Peroxide Nanoparticles as Th1‐Biased Adjuvant for Antitumor Immunity. Jiangqi Luo, et al. Small. 2025 Aug 26;21(42). PMC12548014, S1

Schematic illustration of p‐ZNPs as an adjuvant for cancer vaccines, enhancing cellular immunity (Created in BioRender.com). After cell uptake, Zn2⁺ released from p‐ZNPs activate TLR2, TLR4, and TLR6, initiating Myd88‐TRAF6 signaling. This activation triggers MAPK and NF‐κB pathways, leading to the secretion of pro‐inflammatory cytokines. Meanwhile, ROS generation induces endosomal rupture, further amplifying TLR downstream signalling and reinforcing immune activation. The released cytokines drive the differentiation of CD4⁺ T cell into Th1 cells, which, along with activated CD8⁺ cytotoxic T cells, promotes a potent antitumor immune response

Possible Homo sapiens genes, matched automatically to the figure's text: MYD88, TNF, IL12A, IL12B, CD4, NELFCD, CD8A, CD8B, TRAF6, MAPK1, MAPK3, MAPK11, MAPK12, MAPK13, MAPK14, MAPK8, MAPK9, MAPK10, NFKB1
